USE1: innate immunity interactions
Curated in InnateDB. Organism: Homo sapiens.

- APP interacts with USE1 (physical association). protein array, PMID 21832049